Curated chemical-gene interactions, Comparative Toxicogenomics Database
Organism: Homo sapiens

The compound binds to protein:
- ALB (PMID 18937368)

Interactions in context:
- [Warfarin binds to ALB protein] inhibits the reaction [the compound binds to ALB protein] (PMID 18937368)

Effects on cell and tissue processes:
- [the compound co-treated with Metformin] results in decreased cell population proliferation, in Esophagus, Cell Line, Tumor (PMID 24886082)
- the compound results in decreased cell population proliferation, in Esophagus, Cell Line, Tumor (PMID 24886082)

Compound: copper (II) diacetyl-di(N(4)-methylthiosemicarbazone) (MeSH C089548)
